Organism: Homo sapiens

Regulation collected from pathway and interaction resources:
- AR (Androgen receptor) regulates transcription of [this gene product] [HTRIdb; PMID 20610535]

Intercellular roles and location: intracellular, receptor, transmembrane, transmembrane predicted

Target: ABHD12
Identifier: Q8N2K0
Protein name: Lysophosphatidylserine lipase ABHD12